MERS-CoV 3'-5' exoribonuclease proof-reading complex
Organism: Betacoronavirus England 1
Complex Portal accession: CPX-5783
Also called: MERS-CoV NSP14/NSP10 complex
Assembly: Heterodimer

The MERS coronavirus 3'-5' exoribonuclease complex which strictly targets double-stranded RNA and can also selectively remove a mismatched ribonucleotide at the 3'-end of a dsRNA substrate. Formation of the NSP10-NSP14 complex strongly enhances the exonuclease activity of the bifunctional NSP14 and enhances the fidelity of RNA synthesis by correcting nucleotide incorporation errors made by the RNA-dependent RNA polymerase. May bind to, and act with the nsp7/nsp8/nsp12 polymerase complex (CPX-5779). Proof-reading exonuclease activity may explain why coronaviruses have the largest RNA genomes known to date. Complex formation does not appear to effect the C-terminal N7-methyltransferase activity of NSP14 involved in RNA cap modification.

Properties: NSP10 forms a homododecamer in isolation. A flexible N-terminal domain of NSP14 forms the NSP10 docking site and induces conformational changes in the NSP14 that modulate the distance between the catalytic residues.

Gene Ontology: 3'-5'-exoribonuclease activity (GO:0000175); exoribonuclease complex (GO:1905354); double-stranded RNA binding (GO:0003725); viral RNA genome replication (GO:0039694)

Components:
1. rep processed chain (Replicase polyprotein 1ab, UniProt K9N7C7-PRO_0000422448), 1 copy
2. rep processed chain (Replicase polyprotein 1ab, UniProt K9N7C7-PRO_0000422451), 1 copy

Disease: Coronavirus infectious disease [EFO:0007224]: results in infection in animals and humans, has material basis in coronaviruses, which are transmitted by droplet spread of respiratory secretions or transmitted by ingestion of contaminated food.
Evidence: biological system reconstruction evidence based on inference from background scientific knowledge used in manual assertion (ECO:0005547)
References: PMID 32288963, PMID 31578288